Category: Microtubules;Plasma membrane
Organism: Homo sapiens
Source: HPA subcellular, main location

Members (6):
1. DIAPH3, EXOC1, GABRG3, GPRIN2, KLHL5, RELL1